Pathway figure: Candidate genes influenced by Zn2+ or involved in Zn2+signaling and metal ion homeostasis associated with the development of ASDs
Paper: A Role for Synaptic Zinc in ProSAP/Shank PSD Scaffold Malformation in Autism Spectrum Disorders. Andreas M Grabrucker. Dev Neurobiol. 2014 Feb;74(2):136-146. PMC4272576, Figure 2
Automatic matches of the figure's words to Homo sapiens gene names (unchecked): SHANK2, SHANK3, COMMD1, MTF1

Caption: Candidate genes influenced by Zn2+ or involved in Zn2+signaling and metal ion homeostasis associated with the development of ASDs. In the extracellular space, receptors like NMDAR and TrkB bind Zn2+. Intracellular Zn2+ is mostly bound to metal-binding proteins of which the metallothionein family (MTs) is the most abundant. MTs are cysteine-containing proteins with high affinity for Zn2+. Additionally, Zn2+ can associate with the SAM domains of ProSAP1/Shank2 and ProSAP2/Shank3. Downstream signals, including the Erk1/2 MAP kinase pathway, are activated by Zn2+ and Zn2+ is an essential co-factor for MTF-1, a transcription factor binding to metal response elements in the promoter region of genes. COMMD1 and ZnT5 might have a role in the general regulation of Zn2+ levels, given that ZnT5 is a Zn2+ transporter expressed in enterocytes and COMMD1 influences the intracellular Cu2+ which, in turn, affects Zn2+ homeostasis.
